EC 1.7.2.1: nitrite reductase (NO-forming) (BRENDA) (part 2 of 6)
kcat in Paracoccus pantotrophus: 41 s-1 for NO2- (pre-reduced enzyme, electron donor horse heart cytochrome c) [Richter 2002]; 41 s-1 for nitrite (25°C, pH 7.0, pre-reduced cytochrome cd1, electron donor horse heart cytochrome c) [Richter 2002]; 74 s-1 for NO2- (pre-reduced enzyme, electron donor cytochrome c550) [Richter 2002]; 74 s-1 for nitrite (25°C, pH 7.0, pre-reduced cytochrome cd1, electron donor cytochrome c550) [Richter 2002]; 106 s-1 for NO2- (all-ferric nitrite-bound complex, electron donor pseudoazurin) [Richter 2002]; 144 s-1 for NO2- (pre-reduced enzyme, electron donor pseudoazurin) [Richter 2002]; 144 s-1 for nitrite (25°C, pH 7.0, pre-reduced cytochrome cd1, electron donor pseudoazurin) [Richter 2002]; 2.7 s-1 for nitrite (25°C, pH 7.0, wild-type, without pre-reduction with dithionite) [Gordon 2003]; 3.2 s-1 for O2 (25°C, pH 7.0, wild-type, pre-reduction with dithionite) [Gordon 2003]; 3.2 s-1 for hydroxylamine (25°C, pH 7.0, wild-type, pre-reduction with dithionite) [Gordon 2003]; 6.2 s-1 for O2 (25°C, pH 7.0, Y25S mutant enzyme) [Gordon 2003]; 7.7 s-1 for hydroxylamine (25°C, pH 7.0, Y25S mutant enzyme) [Gordon 2003]; 67 s-1 for nitrite (25°C, pH 7.0, Y25S mutant enzyme) [Gordon 2003]; 68 s-1 for nitrite (25°C, pH 7.0, wild-type, pre-reduction with dithionite) [Gordon 2003]
Localisation in Paracoccus pantotrophus: periplasm [Zajicek 2004, Sam 2008]
Variants in Paracoccus pantotrophus: Y25S (unlike the wild-type enzyme, the Y25S mutant is active as a reductase toward nitrite, O2, and hydroxylamine without a reduuctive activation step) [Gordon 2003]; M106H (inactive protein, the unusual highly cooperative and strongly hysteretic redox titration of the wild-type is lost in the mutant protein) [Zajicek 2006]
Subunits in Paracoccus pantotrophus: dimer (2 * 63022, electrospray mass spectroscopy) [Gordon 2003]; dimer [van Wonderen 2007]
Molecular weight in Paracoccus pantotrophus: 63022 Da (2 * 63022, electrospray mass spectroscopy) [Gordon 2003]
pH optimum in Paracoccus pantotrophus: 5.1-5.4 (NH2OH reduction, electron donor pseudoazurin) [Richter 2002]; 5.1-5.4 (hydroxylamine reduction, electron donor pseudoazurin, pre-reduced cytochrome cd1) [Richter 2002]; 5.4 (NH2OH reduction, electron donor cytochrome c550) [Richter 2002]; 5.4 (hydroxylamine reduction, electron donor cytochrome c550, pre-reduced cytochrome cd1) [Richter 2002]; 5.7 (nitrite reduction, electron donor cytochrome c550) [Richter 2002]; 5.7 (nitrite reduction, electron donor cytochrome c550, pre-reduced cytochrome cd1) [Richter 2002]; 5.8 (nitrite reduction, electron donor pseudoazurin) [Richter 2002]; 5.8 (nitrite reduction, electron donor pseudoazurin, pre-reduced cytochrome cd1) [Richter 2002]; 6.2 (O2 reduction, electron donor cytochrome c550) [Richter 2002]; 6.2 (O2 reduction, electron donor cytochrome c550, pre-reduced cytochrome cd1) [Richter 2002]; 6.3 (O2 reduction, electron donor pseudoazurin) [Richter 2002]; 6.3 (O2 reduction, electron donor pseudoazurin, pre-reduced cytochrome cd1) [Richter 2002]; 6 [Sam 2008]
pH range in Paracoccus pantotrophus: 6-7 [Sam 2008]
Temperature optimum in Paracoccus pantotrophus: 37 °C (assay at) [Sam 2008]
Crystal structure in Paracoccus pantotrophus: crystal structure [Ferguson 2000]; crystals of Y25S mutant protein are grown from a solution containing 10-20 mg/ml protein in the presence of 2.2-2.4 M ammonium sulfate and 50 mM potassium phosphate, pH 7.0, crystals diffract to 1.4 A [Gordon 2003]
Purification in Paracoccus pantotrophus: DEAE-Sepharose, Poros HP2, Superdex 200 [Gordon 2003]
Names used in Paracoccus pantotrophus: CuNIR [Zajicek 2006]; cytochrome cd1 nitrite reductase [Zajicek 2006, Oganesyan 2007]; nitrite reductase [Oganesyan 2007, van Wonderen 2007, Sam 2008]

Protein in Alcaligenes faecalis: studied in [Silvestrini 1994, Wijma 2006a]; S-6 [Wijma 2004, Boulanger 2003, Wijma 2007]; nirK (P38501) [Silaghi-Dumitrescu 2006, Wijma 2006b, Tocheva 2008, Qin 2021]
Natural substrates and products in Alcaligenes faecalis: nitrite + reduced pseudoazurin <=> NO + oxidized pseudoazurin [Wijma 2004]; nitrite + ferrocytochrome c -> NO + H2O + ferricytochrome c [Boulanger 2003]
Substrates and products in Alcaligenes faecalis: nitrite + reduced pseudoazurin + H+ <=> nitric oxide + oxidized pseudoazurin + H2O [Wijma 2004]; nitrite + reduced methyl viologen -> NO + oxidized methyl viologen + H2O [Boulanger 2003]; nitrite + reduced benzyl viologen -> NO + oxidized benzyl viologen (random sequential mechanism) [Wijma 2006a]; nitrite + reduced methyl viologen -> NO + oxidized methyl viologen (random sequential mechanism) [Wijma 2006a]; nitrite + reduced pseudoazurin -> NO + oxidized pseudoazurin (random sequential mechanism) [Wijma 2006a]; density functional theory study of nitrite and nitric oxide adducts [Silaghi-Dumitrescu 2006]; nitrite + reduced pseudoazurin -> NO + oxidized pseudoazurin [Wijma 2006b]; the active site residue is Ile257. The small molecules formate, acetate and nitrate mimic the substrate by having at least two oxygen atoms for bidentate coordination to the type 2 copper atom and interacting wit the oxidized catalytic metal ion, overview. Nitrite and the substrate mimic bind in the same asymmetric, bidentate manner [Tocheva 2008]; nitrite + H2O + reduced pseudoazurin -> nitric oxide + H+ + pseudoazurin (reduction of pseudoazurin by ascorbate) [Tocheva 2008]
Metals and ions in Alcaligenes faecalis: copper (copper containing nitrite reductase) [Wijma 2004, Boulanger 2003]; Cu2+ (copper-containing dissimilatory nitrite reductase, catalytic type 2 copper, binding site structure, analysis of binding structure and interaction with inhibitors, overview) [Tocheva 2008]; copper [Qin 2021]
Inhibitors (-) in Alcaligenes faecalis: acetate (weak, mixed-type inhibition, inhibition mode, overview) [Tocheva 2008]; azide (binding mode, overview) [Tocheva 2008]; formate (weak mixed-type inhibition, inhibition mode, overview) [Tocheva 2008]; nitrate (weak inhibition, inhibition mode, overview) [Tocheva 2008]; nitrous oxide (binding mode, overview) [Tocheva 2008]
Ki in Alcaligenes faecalis: 2 mM for azide (recombinant enzyme, pH 6.5, 25°C) [Tocheva 2008]
KM in Alcaligenes faecalis: 0.036 mM for nitrite (25°C, pH 7.0) [Wijma 2004]; 0.049 mM for nitrite (25°C, pH 6.0) [Wijma 2004]; 0.053 mM for nitrite (25°C, pH 6.5) [Wijma 2004]; 0.067 mM for reduced pseudoazurin (25°C, pH 6.0) [Wijma 2004]; 0.068 mM for nitrite (25°C, pH 7.5) [Wijma 2004]; 0.077 mM for reduced pseudoazurin (25°C, pH 6.5) [Wijma 2004]; 0.085 mM for reduced pseudoazurin (25°C, pH 8.0) [Wijma 2004]; 0.1 mM for reduced pseudoazurin (25°C, pH 7.0) [Wijma 2004]; 0.16 mM for reduced pseudoazurin (25°C, pH 7.5) [Wijma 2004]; 0.22 mM for nitrite (25°C, pH 8.0) [Wijma 2004]; 0.099 mM for nitrite (mutant enzyme M150H) [Wijma 2006b]; 126 mM for nitrite (mutant enzyme M150T) [Wijma 2006b]; 133 mM for nitrite (mutant enzyme M150G) [Wijma 2006b]; 416 mM for nitrite (wild-type enzyme) [Wijma 2006b]; steady-state kinetics [Tocheva 2008]
kcat in Alcaligenes faecalis: 38 s-1 for NO (25°C, pH 6.5) [Wijma 2004]; 64 s-1 for NO (25°C, pH 7.0) [Wijma 2004]; 71 s-1 for nitrite (25°C, pH 8.0) [Wijma 2004]; 109 s-1 for NO (25°C, pH 7.5) [Wijma 2004]; 125 s-1 for NO (25°C, pH 8.0) [Wijma 2004]; 219 s-1 for nitrite (25°C, pH 7.5) [Wijma 2004]; 392 s-1 for nitrite (25°C, pH 7.0) [Wijma 2004]; 1046 s-1 for nitrite (25°C, pH 6.5) [Wijma 2004]; 1478 s-1 for nitrite (25°C, pH 6.0) [Wijma 2004]
Specific activity in Alcaligenes faecalis: 417 µmol/min/mg [Boulanger 2003]
Function in Alcaligenes faecalis: metabolism (the driving force for electron transfer from type 1 copper to type 2 copper comes from a remote water-mediated triple-proton-coupled electron-transfer mechanism. In the high-pH proton channel, the water-mediated triple-proton transfer occurs from Glu113 to an intermediate water molecule, whereas in the primary channel, the transfer is from Lys128 to His260. Subsequently, the two channels employ another two or three distinct proton-transfer steps to deliver the proton to the nitrite substrate at the type 2 copper site) [Qin 2021]
Localisation in Alcaligenes faecalis: periplasm [Boulanger 2003]
Variants in Alcaligenes faecalis: I257A (3.7% of wild-type activity) [Boulanger 2003]; I257G (2.5% of wild-type activity) [Boulanger 2003]; I257L (26% of wild-type activity) [Boulanger 2003]; I257M (4% of wild-type activity) [Boulanger 2003]; I257T (1.4% of wild-type activity) [Boulanger 2003]; I257V (125% of wild-type activity) [Boulanger 2003]; M150G (mutation increases the reorganization energy by 0.3 eV (30 kJ/mol), binding of the nearby Met62 to the type-1 Cu site lowers the reorganization energy back to approximately the wild-type value) [Wijma 2007]; M150T (mutation increases the reorganization energy by 0.3 eV (30 kJ/mol)) [Wijma 2007]; M150T (mutant enzyme has a type-1 site with a 125-mV higher midpoint potential and a 0.3-eV higher reorganization energy leading to an about 50-fold slower intramolecular electrontransfer to the type-2 site) [Wijma 2006a]; M150G (mutant enzyme shows lower catalytic activity than the wild-type enzyme. The type-1 site optical spectrum differs significantly from that of the native enzyme. The midpoint potential of the type-1 site of nitrite reductase M150G is higher than that of the native enzyme) [Wijma 2006b]; M150H (mutant enzyme shows very low catalytic activity) [Wijma 2006b]; M150T (mutant enzyme shows lower catalytic activity than the wild-type enzyme) [Wijma 2006b]
pH optimum in Alcaligenes faecalis: 6 [Wijma 2004]; 5.6 (reaction with 0.5 mM nitrite and pseudoazurin as electron donor) [Wijma 2006a]; 6 (reaction with 5 mM nitrite and pseudoazurin as electron donor) [Wijma 2006a]; 4-6.5 (assay at, pH dependence, overview) [Tocheva 2008]
pH range in Alcaligenes faecalis: 4.9-6.2 (pH 4.9: about 55% of maximal ativity, pH 6.2: about 65% of maximal activity, reaction with 0.5 mM nitrite and pseudoazurin as electron donor) [Wijma 2006a]; 5.2-6.5 (pH 5.2: about 60% of maximal activity, pH 6.5: about 55% of maximal activity, reaction with 5 mM nitrite and pseudoazurin as electron donor) [Wijma 2006a]
Temperature optimum in Alcaligenes faecalis: 25 °C (assay at) [Tocheva 2008]
Crystal structure in Alcaligenes faecalis: crystals are grown at 19°C by hanging drop vapour diffusion using a reservoir of 100 mM sodium acetate, pH 4.7, 6%-10% polyethylene glycol 4000 and 1-5 mM cupric chloride, each drop is made from an equal volume of reservoir and a 15 mg/ml protein stock solution buffered in 10 mM Tris pH 7.0, crystals of mutants diffract to 1.8 A, nitrite-soaked oxidized crystals are obtained by placing crystals in reservoir solution supplemented with 5 mM sodium nitrite [Boulanger 2003]; M150G crystals are grown at room temperature by hanging drop vapor diffusion method [Wijma 2007]; hanging-drop vapor-diffusion method, mutant enzyme M150G [Wijma 2006b]; purified recombinant enzyme, free or in complex with small molecule inhibitors, hanging drop vapor diffusion method, room temperature, 25 mg/ml protein in 20 mM Tris-HCl, pH 7.0, is mixed with an equal volume of reservoir containing 6-10% PEG 4000, 100 mM sodium acetate, pH 4.0, addition of 20 mM of ligands 20 mM of azide, formate, or nitrate, X-ray diffraction structure determination and analysis at 1.5-1.8 A resolution [Tocheva 2008]
Cloning in Alcaligenes faecalis: expression of the wild-type enzyme in Escherichia coli strain BL21 (DE3) [Tocheva 2008]
Purification in Alcaligenes faecalis: recombinant enzyme [Wijma 2004]; recombinant wild-type enzyme from Escherichia coli strain BL21 (DE3) by nickel affinity chromatography, the tag is removed by thrombin, followed by anion exchange chromatography [Tocheva 2008]
Names used in Alcaligenes faecalis: AfNiR [Wijma 2004, Boulanger 2003]; copper-containing nitrite reductase [Silaghi-Dumitrescu 2006, Tocheva 2008]; Cu-NIR [Silaghi-Dumitrescu 2006]; copper-containing dissimilatory nitrite reductase [Tocheva 2008]; NiR [Tocheva 2008]

Protein in Achromobacter xylosoxidans: studied in [Prudencio 1999, Ichiki 2001, Prudencio 2001, Prudencio 2002, Yousafzai 2002, Kataoka 2004, Harris 2006, De Marothy 2007, Hough 2005]; nir (O68601) [Hough 2008a, Sato 2008, Hough 2008b]
Reaction and mechanism in Achromobacter xylosoxidans: nitric oxide + H2O + ferricytochrome c = nitrite + ferrocytochrome c + 2 H+ (mechanism) [Prudencio 2002]; nitric oxide + H2O + ferricytochrome c = nitrite + ferrocytochrome c + 2 H+ (ordered mechanism in which electron transfer is gated by binding of nitrite to the type 2 Cu centre) [Hough 2008b]
Natural substrates and products in Achromobacter xylosoxidans: reduced azurin + O2 -> oxidized azurin + H2O (putative physiological electron donor) [Prudencio 2001]; nitrite + reduced pseudoazurin -> NO + oxidized pseudoazurin [Kataoka 2004]; nitrite + reduced azurin I -> NO + oxidized azurin I (coordinate synthesis of azurin I and copper nitrite reductase in Alcaligenes xylosoxidans during denitrification) [Harris 2006]
Substrates and products in Achromobacter xylosoxidans: nitrite + ferrocytochrome c -> nitric oxide + H2O + ferricytochrome c [Prudencio 1999, Ichiki 2001, Prudencio 2001, Prudencio 2002]; NO2- + reduced azurin -> NO + oxidized azurin (putative physiological electron donor) [Prudencio 2001]; nitrite + dithionite -> NO + reduced dithionite (type 1 copper of the fully loaded protein is reduced both directly by dithionite and indirectly by the type 2 copper site via intramolecular electron transfer) [Yousafzai 2002]; nitrite + reduced pseudoazurin -> NO + oxidized pseudoazurin (pseudoazurin from Achromobacter cycloclastes) [Kataoka 2004]; nitrite + reduced azurin I -> NO + oxidized azurin I [Harris 2006]; theoretical investigation has provided a number of insights into the reaction mechanism of copper nitrite reductase: The results presented in this paper indicate that the hydroxyl-intermediate pathway appears unlikely for the main reaction. The results also indicate that Asp-92 may play a significant structural role through hydrogen-bonding to the protonated oxygen of the nitrite substrate, and thereby elongating the N O bond, which is to be cleaved [De Marothy 2007]; nitrite + reduced azurin I -> NO + azurin I [Hough 2008a]
Metals and ions in Achromobacter xylosoxidans: copper (blue copper enzyme that shows little absorbance in the 460 nm range, purified recombinant nonactivated enzyme contains 1.97 mol Copper/mol enzyme, the CuSO4 activated enzyme contains 5.97 mol copper/mol enzyme i.e. 6 copper atoms per trimer, CuSO4 activation restores type 2 copper centers which are the sites of catalysis) [Prudencio 1999]; copper (blue copper enzyme) [Ichiki 2001]; copper (the type 1 Cu center functions as electron acceptor from the physiological electron donor azurin I, the type 2 Cu center is involved in binding and reduction of the substrate) [Prudencio 2001, Prudencio 2002]; copper (enzyme contains type 1 and type 2 copper centers, 6.3 copper atoms per trimer, blue copper enzyme) [Yousafzai 2002]; copper (copper-containing nitrite reductase) [Kataoka 2004]; Zn2+ (present on surface of each monomer, crystallization data) [Hough 2008a]
KM in Achromobacter xylosoxidans: 0.035 mM for NO2- [Prudencio 1999]; 0.036 mM for nitrite [Yousafzai 2002]; 0.00008 mM for nitrite (25°C, A83D/A191E/G198E triple mutant) [Kataoka 2004]; 0.00024 mM for nitrite (25°C, A191E/G198E double mutant) [Kataoka 2004]; 0.00025 mM for nitrite (25°C, A83D/G198E double mutant) [Kataoka 2004]; 0.0003 mM for nitrite (25°C, A83D/A191E double mutant) [Kataoka 2004]; 0.0005 mM for nitrite (25°C, G198E mutant) [Kataoka 2004]; 0.00096 mM for nitrite (25°C, A191E mutant) [Kataoka 2004]; 0.001 mM for nitrite (25°C, A83D mutant) [Kataoka 2004]; 0.0013 mM for nitrite (25°C, wild-type) [Kataoka 2004]; 0.034 mM for nitrite (wild-type, pH 7.1) [Hough 2008a]; 0.05 mM for nitrite (mutant H254F, pH 7.1) [Hough 2008a]; 0.05 mM for nitrite (mutant N90S, pH 7.1) [Hough 2008a]
kcat in Achromobacter xylosoxidans: 172 s-1 for nitrite (25°C) [Kataoka 2004]
Specific activity in Achromobacter xylosoxidans: 10.8 µmol/min/mg (recombinant enzyme, without activation, enzyme has only type 1 copper centers) [Prudencio 1999]; 167.7 µmol/min/mg (recombinant enzyme, after activation with CuSO4) [Prudencio 1999]; 45.2 µmol/min/mg (native recombinant enzyme, azurin) [Prudencio 2001]; 107 µmol/min/mg (native recombinant enzyme, dithionite) [Prudencio 2001]; 168 µmol/min/mg (native recombinant enzyme, methyl viologen) [Prudencio 2001]; 236 µmol/min/mg [Yousafzai 2002]; 82 µmol/min/mg (mutant N90S, pH 7.1) [Hough 2008a]; 123 µmol/min/mg (mutant H254F, pH 7.1) [Hough 2008a]; 240 µmol/min/mg (wild-type, pH 7.1) [Hough 2008a]
Variants in Achromobacter xylosoxidans: D92E (mutation in type 2 Cu center, very low activity with artificial electron donors methyl viologen and sodium dithionite, 20-30% of wild-type activity with physiological electron donor azurin I) [Prudencio 2001]; D92N (mutation in type 2 Cu center, very low activity with artificial electron donors methyl viologen and sodium dithionite, 60-70% of wild-type activity with physiological electron donor azurin I) [Prudencio 2001]; H139A (mutation in type 1 Cu center, very low activity with the artificial electron donor methyl viologen, no activity with the physiological electron donor azurin I) [Prudencio 2001]; A191E (slight increase in electron transfer rate constant) [Kataoka 2004]; A191E/G198E (3fold increase in electron transfer rate constant) [Kataoka 2004]; A83D (slight increase in electron transfer rate constant) [Kataoka 2004]; A83D/A191E (3fold increase in electron transfer rate constant) [Kataoka 2004]; A83D/A191E/G198E (4.7fold increase in electron transfer rate constant) [Kataoka 2004]; A83D/G198E (3fold increase in electron transfer rate constant) [Kataoka 2004]; G198E (2.6fold increase in electron transfer rate constant) [Kataoka 2004]; C130A (inactive mutant enzyme, the loss of activity in this mutant is due to the absence of T1Cu and loss of the CuCys130Sg bond rather than any change to the protein structure in this region) [Hough 2005]; M144L (change in activity in the mutant is related to the perturbation of the finely poised redox potentials of the T1Cu sites of azurin and AxNiR) [Hough 2005]; M144Q (change in activity in the mutant is related to the perturbation of the finely poised redox potentials of the T1Cu sites of azurin and AxNiR) [Hough 2005]; H254F (full catalytic activity despite disruption of the primary proton channel. No change in apparent Km value for nitrite) [Hough 2008a]; N90S (disruption of H-bonding in the high-pH proton channel results in an 70% decrease in specific activity. No change in apparent Km value for nitrite) [Hough 2008a]; replacement of the long 15-residue type 1 copper-binding loop of nitrite reductase with that from Paracoccus versutus cupredoxin amicyanin. The sizable loop contraction does not have a significant effect on the structures of both the type 1 and type 2 CuII sites. The crystal structure of the variant with ZnII at both the type 1 and type 2 sites shows a coordination geometry of the type 2 site that is almost identical to that found in the wild-type protein. In the type 1 centre, the positions of most of the coordinating residues are altered with the largest difference observed for the coordinating His residue in the centre of the mutated loop. This ligand moves away from the active site, which results in a more open metal centre with a coordinating water molecule. The reduction potential of the type i centre is reduced by 200 mV. The resulting unfavourable driving force for electron transfer between the two copper sites, and an increased reorganisation energy for the type 1 centre, contribute to the loop variant having very little nitrite reductase activity [Sato 2008]
Subunits in Achromobacter xylosoxidans: trimer (recombinant enzyme) [Prudencio 1999]; trimer (3 * 36500, calculated from sequence, crystal structure) [Ichiki 2001]; trimer [Yousafzai 2002]
Molecular weight in Achromobacter xylosoxidans: 36500 Da (3 * 36500, calculated from sequence, crystal structure) [Ichiki 2001]; 70000 Da (gel filtration) [Ichiki 2001]; 103000 Da (sedimentation equilibrium) [Ichiki 2001]
Thermal stability in Achromobacter xylosoxidans: 80 °C (native and purified enzyme retain 50% activity after 20 min exposure) [Prudencio 1999]
Crystal structure in Achromobacter xylosoxidans: sitting-drop vapour diffusion method. Crystal structures of M144L and M144Q at 1.9 A, crystal structure of native enzyme at 1.04 A, structure of mutant enzyme C130A at 1.35 A [Hough 2005]; mutant H254F loaded with either Cu2+ or Zn2+, to 1.5 A and 1.85 A, respectively. Both structures are essentially identical. Structure of mutant N90S, to 1.6 A resolution. In both the native and mutant N90S structures, a surface Zn ion is present in each monomer, bridging the two monomers through the coordinating residues His165 and Asp167 of one monomer and Glu195 of the adjacent monomer. This Zn site is similar to that described previously in several NiR structures [Hough 2008a]; use of crystallography, together with online X-ray absorption spectroscopy and optical spectroscopy, to show that X-rays rapidly and selectively photoreduce the type 1 Cu centre, but that the type 2 Cu centre does not photoreduce directly over a typical crystallographic data collection time. Internal electron transfer between the type 1 Cu and type 2 Cu centres does not occur, and the type 2 Cu centre remains oxidized [Hough 2008b]
Cloning in Achromobacter xylosoxidans: expression in Escherichia coli [Prudencio 1999]; D92E and D92N mutant enzyme [Prudencio 2001]; H139A mutant enzyme [Prudencio 2002]
Purification in Achromobacter xylosoxidans: recombinant enzyme [Prudencio 1999]; recombinant wild-type and D92E and D92N mutant enzyme [Prudencio 2001]; recombinant wild-type and H139A mutant enzyme [Prudencio 2002]
Names used in Achromobacter xylosoxidans: AxNiR [Yousafzai 2002, Kataoka 2004, Hough 2005]

Protein in Paracoccus denitrificans: studied in [Silvestrini 1994, Lam 1969, Pearson 2003, Hassan 2016]; formerly Micrococcus denitrificans [Reutov 1998]
Natural substrates and products in Paracoccus denitrificans: NO2- + ferrocytochrome c -> NO + ferricytochrome c (role in respiration) [Lam 1969]; nitrite + ferrocytochrome c550 -> NO + ferricytochrome c550 [Pearson 2003]; nitrite + reduced pseudoazurin -> NO + oxidized pseudoazurin (cytochrome c550 and pseudoazurin are the alternative electron mediator proteins between the cytochrome bc1 and the cytochrome cd1 type nitrite reductase) [Pearson 2003]
Substrates and products in Paracoccus denitrificans: ferrocytochrome c-551 + NO2- -> NO + ferricytochrome c-551 [Silvestrini 1994]; ferrocytochrome c-551 + O2 -> H2O + ferricytochrome c-551 [Silvestrini 1994]; ferrocytochrome c-551 + O2 -> H2O + ferricytochrome c-551 (also reacts with horse heart cytochrome c) [Reutov 1998]; ferrocytochrome c + O2 -> ferricytochrome c + H2O [Lam 1969]; nitric oxide + H2O + ferricytochrome c <=> nitrite + ferrocytochrome c + H+ [Lam 1969]; nitrite + ferrocytochrome c -> nitric oxide + H2O + ferricytochrome c (artificial electron donors: reduced methyl viologen, phenazine methosulfate and to a lesser extend hydroquinone, highly purified enzyme has cytochrome c oxidase activity) [Lam 1969]; nitrite + ferrocytochrome c -> nitric oxide + H2O + ferricytochrome c (artificial electron donor: reduced benzyl viologen) [Lam 1969]; nitrite + ferrocytochrome c550 -> NO + oxidized ferricytochrome c550 [Pearson 2003]; nitrite + reduced pseudoazurin -> NO + oxidized pseudoazurin [Pearson 2003]; simulation of the NO kinetics observed in batch cultures of Paracoccus denitrificans, including aerobic and anaerobic growth, the kinetics of O2 consumption and denitrification. The model predicts NO concentrations close to that measured. The predicted steady-state NO aqueous concentration for an actively denitrifying population is 35 nM [Hassan 2016]
Cofactors in Paracoccus denitrificans: cytochrome (contains cytochrome, probably of the c and a2 types) [Lam 1969]; heme c [Pearson 2003]; Heme d1 [Pearson 2003]
Metals and ions in Paracoccus denitrificans: copper (copper protein) [Lam 1969]; copper (5.5 ng/mg protein) [Lam 1969]; Iron (heme iron) [Pearson 2003]
Inhibitors (-) in Paracoccus denitrificans: KCN (1 mM, 72% inhibition) [Lam 1969]; relatively ineffective at 1 mM: CO, bathocuproine, diethyl dithiocarbamate, o-phenanthroline and alpha,alpha'-dipyridyl [Lam 1969]; NaN3 (1 mM, 60% inhibition) [Lam 1969]; NH2OH (1 mM, 50% inhibition) [Lam 1969]
KM in Paracoccus denitrificans: 0.027 mM for O2 (cytochrome c oxidase activity) [Lam 1969]; 0.046 mM for ferricytochrome c [Lam 1969]; 0.046 mM for NO2- (reduced cytochrome c as electron donor) [Lam 1969]
Specific activity in Paracoccus denitrificans: 1.27 µmol/min/mg [Lam 1969]
Localisation in Paracoccus denitrificans: periplasm [Silvestrini 1994, Pearson 2003]
Molecular weight in Paracoccus denitrificans: 130000 Da (gel filtration) [Lam 1969]
pH optimum in Paracoccus denitrificans: 6.5-7 (cytochrome c oxidase activity) [Lam 1969]; 6.7 [Lam 1969]
Temperature optimum in Paracoccus denitrificans: 30 °C [Lam 1969]
Storage in Paracoccus denitrificans: -15°C, 4 weeks [Lam 1969]
Names used in Paracoccus denitrificans: cNOR [Hassan 2016]

References:
[Silvestrini 1994] Silvestrini, M.C.; Falcinelli, S.; Ciabatti, I.; Cutruzzola, F.; Brunori, M. Pseudomonas aeruginosa nitrite reductase (or cytochrome oxidase): an overview (1994), Biochimie, 76, 641-654.
[Ferguson 2000] Ferguson, S.J.; Fulop, V. Cytochrome cd1 nitrite reductase: structure raises interesting mechanistic questions (2000), Subcell. Biochem., 35, 519-540.
[Richter 2002] Richter, C.D.; Allen, J.W.A.; Higham, C.W.; Koppenhofer, A.; Zajicek, R.S.; Watmough, N.J.; Ferguson, S.J. Cytochrome cd1, reductive activation and kinetic analysis of a multifunctional respiratory enzyme (2002), J. Biol. Chem., 277, 3093-3100.
[Reutov 1998] Reutov, V.P.; Sorokina, E.G. NO-Synthase and nitrite-reductase components of nitric oxide cycle (1998), Biochemistry (Moscow), 63, 874-884.
[Lam 1969] Lam, Y.; Nicholas, D.J.D. A nitrite reductase with cytochrome oxidase activity from Micrococcus denitrificans (1969), Biochim. Biophys. Acta, 180, 459-472.
[Prudencio 1999] Prudencio, M.; Eady, R.R.; Sawers, G. The blue copper-containing nitrite reductase from Alcaligenes xylosoxidans: cloning of the nirA gene and characterization of the recombinant enzyme (1999), J. Bacteriol., 181, 2323-2329.
[Ichiki 2001] Ichiki, H.; Tanaka, Y.; Mochizuki, K.; Yoshimatsu, K.; Sakurai, T.; Fujiwara, T. Purification, characterization, and genetic analysis of Cu-containing dissimilatory nitrite reductase from a denitrifying halophilic archaeon, Haloarcula marismortui (2001), J. Bacteriol., 183, 4149-4156.
[Prudencio 2001] Prudencio, M.; Eady, R.R.; Sawers, G. Catalytic and spectroscopic analysis of blue copper-containing nitrite reductase mutants altered in the environment of the type 2 copper centre: implications for substrate interaction (2001), Biochem. J., 353, 259-266.
[Prudencio 2002] Prudencio, M.; Sawers, G.; Fairhurst, S.A.; Yousafzai, F.K.; Eady, R.R. Alcaligenes xylosoxidans dissimilatory nitrite reductase: alanine substitution of the surface-exposed histidine 139 ligand of the type 1 copper center prevents electron transfer to the catalytic center (2002), Biochemistry, 41, 3430-3438.
[Wijma 2004] Wijma, H.J.; Canters, G.W.; de Vries, S.; Verbeet, M.P. Bidirectional catalysis by copper-containing nitrite reductase (2004), Biochemistry, 43, 10467-10474.
[Zajicek 2004] Zajicek, R.S.; Allen, J.W.; Cartron, M.L.; Richardson, D.J.; Ferguson, S.J. Paracoccus pantotrophus NapC can reductively activate cytochrome cd1 nitrite reductase (2004), FEBS Lett., 565, 48-52.
[Pearson 2003] Pearson, I.V.; Page, M.D.; van Spanning, R.J.; Ferguson, S.J. A mutant of Paracoccus denitrificans with disrupted genes coding for cytochrome c550 and pseudoazurin establishes these two proteins as the in vivo electron donors to cytochrome cd1 nitrite reductase (2003), J. Bacteriol., 185, 6308-6315.
[Yousafzai 2002] Yousafzai, F.K.; Eady, R.R. Dithionite reduction kinetics of the dissimilatory copper-containing nitrite reductase of Alcalegenes xylosoxidans. The SO2.- radical binds to the substrate binding type 2 copper site before the type 2 copper is reduced (2002), J. Biol. Chem., 277, 34067-34073.
[Gordon 2003] Gordon, E.H.; Sjogren, T.; Lofqvist, M.; Richter, C.D.; Allen, J.W.; Higham, C.W.; Hajdu, J.; Fulop, V.; Ferguson, S.J. Structure and kinetic properties of Paracoccus pantotrophus cytochrome cd1 nitrite reductase with the d1 heme active site ligand tyrosine 25 replaced by serine (2003), J. Biol. Chem., 278, 11773-11781.
[Kataoka 2004] Kataoka, K.; Yamaguchi, K.; Kobayashi, M.; Mori, T.; Bokui, N.; Suzuki, S. Structure-based engineering of Alcaligenes xylosoxidans copper-containing nitrite reductase enhances intermolecular electron transfer reaction with pseudoazurin (2004), J. Biol. Chem., 279, 53374-53378.
[Boulanger 2003] Boulanger, M.J.; Murphy, M.E. Directing the mode of nitrite binding to a copper-containing nitrite reductase from Alcaligenes faecalis S-6: characterization of an active site isoleucine (2003), Protein Sci., 12, 248-256.
[Harris 2006] Harris, R.L.; Eady, R.R.; Hasnain, S.S.; Sawers, R.G. Coordinate synthesis of azurin I and copper nitrite reductase in Alcaligenes xylosoxidans during denitrification (2006), Arch. Microbiol., 186, 241-249.
[Zajicek 2006] Zajicek, R.S.; Cartron, M.L.; Ferguson, S.J. Probing the unusual oxidation/reduction behavior of Paracoccus pantotrophus cytochrome cd1 nitrite reductase by replacing a switchable methionine heme iron ligand with histidine (2006), Biochemistry, 45, 11208-11216.
[Wijma 2007] Wijma, H.J.; MacPherson, I.; Farver, O.; Tocheva, E.I.; Pecht, I.; Verbeet, M.P.; Murphy, M.E.; Canters, G.W. Effect of the methionine ligand on the reorganization energy of the type-1 copper site of nitrite reductase (2007), J. Am. Chem. Soc., 129, 519-525.
[Wijma 2006a] Wijma, H.J.; Jeuken, L.J.; Verbeet, M.P.; Armstrong, F.A.; Canters, G.W. A random-sequential mechanism for nitrite binding and active site reduction in copper-containing nitrite reductase (2006), J. Biol. Chem., 281, 16340-16346.
[De Marothy 2007] De Marothy, S.A.; Blomberg, M.R.; Siegbahn, P.E. Elucidating the mechanism for the reduction of nitrite by copper nitrite reductase - a contribution from quantum chemical studies (2007), J. Comput. Chem., 28, 528-539.
[Silaghi-Dumitrescu 2006] Silaghi-Dumitrescu, R. Copper-containing nitrite reductase: a DFT study of nitrite and nitric oxide adducts (2006), J. Inorg. Biochem., 100, 396-402.
[Hough 2005] Hough, M.A.; Ellis, M.J.; Antonyuk, S.; Strange, R.W.; Sawers, G.; Eady, R.R.; Samar Hasnain, S. High resolution structural studies of mutants provide insights into catalysis and electron transfer processes in copper nitrite reductase (2005), J. Mol. Biol., 350, 300-309.
[Wijma 2006b] Wijma, H.J.; Macpherson, I.; Alexandre, M.; Diederix, R.E.; Canters, G.W.; Murphy, M.E.; Verbeet, M.P. A rearranging ligand enables allosteric control of catalytic activity in copper-containing nitrite reductase (2006), J. Mol. Biol., 358, 1081-1093.
[Hough 2008a] Hough, M.A.; Eady, R.R.; Hasnain, S.S. Identification of the proton channel to the active site type 2 Cu center of nitrite reductase: structural and enzymatic properties of the His254Phe and Asn90Ser mutants (2008), Biochemistry, 47, 13547-13553.
[Tocheva 2008] Tocheva, E.I.; Eltis, L.D.; Murphy, M.E. Conserved active site residues limit inhibition of a copper-containing nitrite reductase by small molecules (2008), Biochemistry, 47, 4452-4460.
[Sato 2008] Sato, K.; Firbank, S.J.; Li, C.; Banfield, M.J.; Dennison, C. The importance of the long type 1 copper-binding loop of nitrite reductase for structure and function (2008), Chemistry, 14, 5820-5828.
[Oganesyan 2007] Oganesyan, V.S.; Cheesman, M.R.; Thomson, A.J. Magnetic circular dichroism evidence for a weakly coupled heme-radical pair at the active site of cytochrome cd1, a nitrite reductase (2007), Inorg. Chem., 46, 10950-10952.
[van Wonderen 2007] van Wonderen, J.H.; Knight, C.; Oganesyan, V.S.; George, S.J.; Zumft, W.G.; Cheesman, M.R. Activation of the cytochrome cd1 nitrite reductase from Paracoccus pantotrophus. Reaction of oxidized enzyme with substrate drives a ligand switch at heme c (2007), J. Biol. Chem., 282, 28207-28215.
[Sam 2008] Sam, K.A.; Strampraad, M.J.; de Vries, S.; Ferguson, S.J. Very early reaction intermediates detected by microsecond timescale kinetics of cytochrome cd1 catalysed reduction of nitrite (2008), J. Biol. Chem., 283, 27403-27409.
[Hough 2008b] Hough, M.A.; Antonyuk, S.V.; Strange, R.W.; Eady, R.R.; Hasnain, S.S. Crystallography with online optical and X-ray absorption spectroscopies demonstrates an ordered mechanism in copper nitrite reductase (2008), J. Mol. Biol., 378, 353-361.
[Hassan 2016] Hassan, J.; Bergaust, L.; Molstad, L.; de Vries, S.; Bakken, L. Homeostatic control of nitric oxide (NO) at nanomolar concentrations in denitrifying bacteria and modelling and experimental determination of NO reductase kinetics in vivo in Paracoccus denitrificans (2016), Environ. Microbiol., 18, 2964-2978 .
[Qin 2021] Qin, X.; Chen, X. Remote water-mediated proton transfer triggers inter-Cu electron transfer nitrite reduction activation in copper-containing nitrite reductase (2021), ChemBioChem, 22, 1405-1414 .